Caption: The monolignol and lignin biosynthetic pathway. 4CL: 4-coumarate:CoA ligase; BGLU: beta glucosidase; C3’H: p-coumarate 3-hydroxylase; C4H: cinnamate 4-hydroxylase; CAD: cinnamyl alcohol dehydrogenase; CCoAOMT: caffeoyl CoA 3-O-methyltransferase; CCR: cinnamoyl CoA reductase; COMT: caffeate/5-hydroxyferulate O-methyl-transferase; CSE: caffeoyl shikimate esterase; F5H: ferulate 5-hydroxylase; HCT: hydroxycinnamoyl-CoA:shikimate hydroxycinnamoyl transferase; PAL: phenylalanine ammonia-lyase; UGT: UDP glycosyltransferase
Paper: Spatial regulation of monolignol biosynthesis and laccase genes control developmental and stress-related lignin in flax. Julien Le Roy, et al. BMC Plant Biol. 2017;17:124. PMC5513022, F1
Pathway figure: The monolignol and lignin biosynthetic pathway
